Equation: N(6)-[(R)-lipoyl]-L-lysyl-[protein] + NAD(+) + H2O = 2''-O-lipoyl-ADP-D-ribose + nicotinamide + L-lysyl-[protein]
Left side:
- N(6)-[(R)-lipoyl]-L-lysyl-[protein]: GENERIC:10474; reactive part N(6)-[(R)-lipoyl]-L-lysine residue (CHEBI:83099)
- NAD(+) [NAD(1−)]: CHEBI:57540; formula C21H26N7O14P2, charge -1; SMILES NC(=O)c1ccc[n+]([C@@H]2O[C@H](COP(=O)([O-])OP(=O)([O-])OC[C@H]3O[C@@H](n4cnc5c(N)ncnc54)[C@H](O)[C@@H]3O)[C@@H](O)[C@H]2O)c1
- H2O [water]: CHEBI:15377; formula H2O, charge 0; SMILES O
Right side:
- 2''-O-lipoyl-ADP-D-ribose [2''-O-lipoyl-ADP-D-ribose(2−)]: CHEBI:189572; formula C23H33N5O15P2S2, charge -2; SMILES Nc1ncnc2c1ncn2[C@@H]1O[C@H](COP(=O)([O-])OP(=O)([O-])OC[C@H]2OC(O)[C@H](OC(=O)CCCC[C@@H]3CCSS3)[C@@H]2O)[C@@H](O)[C@H]1O
- nicotinamide: CHEBI:17154; formula C6H6N2O, charge 0; SMILES NC(=O)c1cccnc1
- L-lysyl-[protein]: GENERIC:9752; reactive part L-lysine residue (CHEBI:29969)
Reaction SMILES (left to right): *N[C@@H](CCCCNC(=O)CCCC[C@@H]1CCSS1)C(*)=O.NC(=O)C1=CC=C[N+]([C@@H]2O[C@H](COP(=O)([O-])OP(=O)([O-])OC[C@H]3O[C@@H](N4C=NC5=C4N=CN=C5N)[C@H](O)[C@@H]3O)[C@@H](O)[C@H]2O)=C1.[H]O[H]>>NC1=C2/N=C\N([C@@H]3O[C@H](COP(=O)([O-])OP(=O)([O-])OC[C@H]4OC(O)[C@H](OC(=O)CCCC[C@@H]5CCSS5)[C@@H]4O)[C@@H](O)[C@H]3O)C2=NC=N1.NC(=O)C1=CC=CN=C1.*N[C@@H](CCCC[NH3+])C(*)=O
Status: approved, chemically balanced.
Specific form of: N(6)-acyl-L-lysyl-[protein] + NAD(+) + H2O = 2''-O-acyl-ADP-D-ribose + nicotinamide + L-lysyl-[protein] (RHEA:54172)

Enzymes curated in Swiss-Prot (3 proteins, 3 organisms):
- Homo sapiens (Human): SIRT4 (Q9Y6E7; physiological direction left-to-right; experimental; PMID:24052263, PMID:25525879)
- Bos taurus (Bovine): SIRT4 (Q1JQC6; physiological direction left-to-right; by sequence model)
- Mus musculus (Mouse): Sirt4 (Q8R216; physiological direction left-to-right; curator inference; PMID:25525879)

Literature: PMID:28900027, PMID:30913880, PMID:25525879

Enzyme classification: EC 2.3.1.313, NAD-dependent lipoamidase
Gene Ontology function: GO:0106419 NAD-dependent protein lipoamidase activity
Cross-references: EcoCyc RXN-22964; MetaCyc RXN-22964; KEGG R13186
Rhea entry RHEA:63640.
